N(7)-methylguanine-tRNA biosynthesis in Macrococcoides caseolyticum (strain JCSC5402) (Macrococcus caseolyticus)

Class: tRNA modification

Member: tRNA (guanine-N(7)-)-methyltransferase, gene trmB (MCCL_1428), UniProt B9E7G7, EC 2.1.1.33
  guanosine(46) in tRNA + S-adenosyl-L-methionine = N(7)-methylguanosine(46) in tRNA + S-adenosyl-L-homocysteine [RHEA:42708]
  Evidence for the pathway: by sequence model
